TRIM26 activation of TAK1/MAP3K7 via TAB1-K11-linked ubiquitination (Human)
GO-CAM causal activity model. Organism: Homo sapiens.
Gene products: MAP3K7, TAB1, TRIM26

Activities in causal order:
1. ubiquitin protein ligase activity, enabled by TRIM26 [direct assay: PMID 34017102]
   input: TAB1 [PMID 34017102]
   occurs in: cytoplasm [PMID 34017102]
   part of: protein K11-linked ubiquitination (part of positive regulation of non-canonical NF-kappaB signal transduction) [PMID 34017102]
   directly positively regulates (+) step 2 (TAB1 molecular adaptor activity) [direct assay: PMID 34017102]

2. molecular adaptor activity, enabled by TAB1 [direct assay: PMID 16260783]
   input: MAP3K7 [PMID 16260783]
   occurs in: cytoplasm [PMID 34017102]
   part of: non-canonical NF-kappaB signal transduction [PMID 16260783]
   directly positively regulates (+) step 3 (MAP3K7 MAP kinase activity) [direct assay: PMID 16260783]

3. MAP kinase activity, enabled by MAP3K7 [direct assay: PMID 11865055]
   occurs in: cytoplasm [PMID 12242293]
   part of: canonical NF-kappaB signal transduction [PMID 19675569]